3-phenoxybenzylalcohol
Danio rerio, Comparative Toxicogenomics Database, MeSH C064809

Interactions in context:
- 3-phenoxybenzylalcohol inhibits the reaction [[6-fluorotestosterone co-treated with Norgestrel] binds to and results in increased activity of AR protein] (PMID 33049310)
- 3-phenoxybenzylalcohol binds to and results in increased activity of ESR1 protein (PMID 33049310)
- 3-phenoxybenzylalcohol binds to and results in increased activity of ESR2A protein (PMID 33049310)
- 3-phenoxybenzylalcohol binds to and results in increased activity of ESR2B protein (PMID 33049310)
- 3-phenoxybenzylalcohol binds to and results in increased activity of THRB protein (PMID 33049310)
